Reaction: L-asparagine (MNXM1107821) = protein-linked asparagine residue (N-glycosylation site) (MNXM680862) + H2O (WATER)
Not balanced or not checked.

The same reaction in each source database:
- ModelSEED: L-Asparagine = H2O + protein-linked asparagine residue (N-glycosylation site)

Names: incorporation of asn-L residue into a protein; R_PS_asn_DASH_L_LPAREN_c_RPAREN_

Source identifiers: ModelSEED rxn34342
MetaNetX MNXR180645
